A human gene variant entry

[Variations]
exon 19 deletion; ClinVar: 177620; dbSNP: rs727504233
exon 20 insertion; ClinVar: 45263; dbSNP: rs1554350366
TKI-resistant mutation T790M; ClinVar: 16613; dbSNP: rs121434569

[Networks]
ERK signaling (cancer) (nt06210)
PI3K signaling (cancer) (nt06214)
Calcium signaling (cancer) (nt06220)
Non-small cell lung cancer (nt06266)
MAPK signaling (nt06526)
Calcium signaling (nt06528)
PI3K signaling (nt06530)

[Diseases]
Non-small cell lung cancer (H00014)
Glioma (H00042)

[Drugs that target it]
Afatinib (DG00717): D09733<JP/US>
Amivantamab: D11894<JP/US> D13229
Aumolertinib (DG03209): D12258 D12259
Dacomitinib (DG01793): D10514<JP/US>
Erlotinib (DG00711): D04023<JP/US>
Firmonertinib (DG03322): D12956 D12957
Gefitinib: D01977<JP/US>
Lazertinib (DG03205): D11980 D12245<JP/US>
Mobocertinib (DG03148): D11969
Osimertinib: D10766<JP/US>
Pebezertinib: D12859
Sunvozertinib: D12506
Tigozertinib: D12730
Zipalertinib: D13062

Name of this variant: EGFR mutation in non-small cell lung cancer
KEGG variant 1956v2, Homo sapiens
Type: Gain of function
Gene: EGFR  epidermal growth factor receptor

[References]
Toyooka S et al. Molecular oncology of lung cancer. Gen Thorac Cardiovasc Surg 59:527-37 (2011) doi:10.1007/s11748-010-0743-3
Lee DH. Treatments for EGFR-mutant non-small cell lung cancer (NSCLC): The road to a success, paved with failures. Pharmacol Ther 174:1-21 (2017) doi:10.1016/j.pharmthera.2017.02.001
Lynch TJ et al. Activating mutations in the epidermal growth factor receptor underlying responsiveness of non-small-cell lung cancer to gefitinib. N Engl J Med 350:2129-39 (2004) doi:10.1056/NEJMoa040938
Greulich H et al. Oncogenic transformation by inhibitor-sensitive and -resistant EGFR mutants. PLoS Med 2:e313 (2005) doi:10.1371/journal.pmed.0020313
Yasuda H et al. EGFR exon 20 insertion mutations in non-small-cell lung cancer: preclinical data and clinical implications. Lancet Oncol 13:e23-31 (2012) doi:10.1016/S1470-2045(11)70129-2
Sullivan I and Planchard D. Next-Generation EGFR Tyrosine Kinase Inhibitors for Treating EGFR-Mutant Lung Cancer beyond First Line. Front Med (Lausanne) 3:76 (2016) doi:10.3389/fmed.2016.00076
